Curated chemical-gene interactions, Comparative Toxicogenomics Database
Organism: Mus musculus

Effects on cell and tissue processes:
- the compound results in increased positive regulation of cell death, in Olfactory Mucosa (PMID 27979773)

Compound: Gluconates (MeSH D005942)
